Dimethoate
Sus scrofa domesticus, Comparative Toxicogenomics Database, MeSH D004117

Dimethoate results in decreased activity of protein:
- ACHE (PMID 19917271)

Interactions in context:
- pralidoxime inhibits the reaction [Dimethoate results in decreased activity of ACHE protein] (PMID 19917271)
